EPHA4 (Homo sapiens): relations recorded in Comparative Toxicogenomics Database
Gene-to-gene relations here were derived automatically, often by joining two papers through a shared chemical. They need not mean that one gene acts on the other.

EPHA4 has its expression controlled by EGF [PMID 24758408]; INS [PMID 28628672]; NOG [PMID 27188386].
EPHA4 has its state changed by AQP7 [PMID 11972053, 32406909]; AQP9 [PMID 11972053, 19341753, 32406909]; AS3MT [PMID 28537708, 32406909]; CTSL [PMID 23968587, 32406909]; GSTO1 [PMID 16930657, 32406909]; PNP [PMID 12928150, 19248796, 32406909]; SLCO1B1 [PMID 16479312, 32406909].
EPHA4 is affected by (-)-epigallocatechin 3-gallate [PMID 22079256]; (R)-adrenaline [PMID 22273509]; 17beta-estradiol [PMID 14699072, 19698761, 22411564, 24758408, 26865669]; 3-isobutyl-1-methyl-7H-xanthine [PMID 28628672]; 4,4'-sulfonyldiphenol [PMID 28628672, 31601247]; ADP [PMID 22273509]; Aflatoxin B2 alpha [PMID 30157460]; Arsenic [PMID 32525701]; CGP 52608 [PMID 28238834]; Delta(9)-tetrahydrocannabinol [PMID 29691375]; Enterolactone [PMID 19167446]; N(alpha)-methyl-L-tryptophan [PMID 31054353]; Resveratrol [PMID 12569576]; S-(1,2-dichlorovinyl)-L-cysteine [PMID 33725128]; Silver [PMID 26551752]; aflatoxin B1 [PMID 30157460]; all-trans-retinoic acid [PMID 21934132]; aristolochic acid A [PMID 33212167]; arsenite(3-) [PMID 32406909]; avobenzone [PMID 31016361]; benzo[a]pyrene [PMID 30157460]; benzoic acid [PMID 22273509]; bisphenol A [PMID 22687993, 28196854, 28711546, 31601247]; cadmium atom [PMID 35301059]; chromium atom [PMID 21437242].
EPHA4 is affected by chromium(6+) [PMID 30690063]; coumestrol [PMID 19167446]; cyclosporin A [PMID 20106945]; dexamethasone [PMID 28628672]; diethylstilbestrol [PMID 26865669]; dorsomorphin [PMID 27188386]; doxorubicin [PMID 29803840]; entinostat [PMID 26272509, 27188386]; estrone [PMID 26865669]; fonofos [PMID 22847954]; fulvestrant [PMID 26865669, 31601247]; genistein [PMID 26865669]; hexestrol [PMID 26865669]; indometacin [PMID 28628672]; iron dichloride [PMID 35984750]; kojic acid [PMID 16595896]; malathion [PMID 32069766]; mestranol [PMID 26865669]; methylisothiazolinone [PMID 31629900]; methylmercury chloride [PMID 28001369]; nickel sulfate [PMID 22714537]; panobinostat [PMID 26272509, 27188386]; parathion [PMID 22847954]; perfluorooctane-1-sulfonic acid [PMID 27153767]; phenylmercury acetate [PMID 26272509, 27188386].
EPHA4 is affected by ponatinib [PMID 19878872]; potassium chromate [PMID 22079256, 22714537]; protein kinase inhibitor [PMID 28003376]; raloxifene hydrochloride [PMID 26865669]; silicon dioxide [PMID 25895662]; sodium arsenite [PMID 28589171]; sunitinib [PMID 31533062]; temozolomide [PMID 31758290]; terbufos [PMID 22847954]; testosterone [PMID 33359661]; trichostatin A [PMID 24935251, 26272509, 27188386]; tungsten molecular entity [PMID 28666766]; valproic acid [PMID 23179753, 24383497, 24935251, 25979313, 26272509, 27188386 and 3 more]; vorinostat [PMID 26272509, 27188386]; zoledronic acid [PMID 24714768].
EPHA4 is in a complex with G3BP1; RORA.